MNXR191534: reaction in the MetaNetX namespace

Reaction: 2 L-dehydroascorbic acid (MNXM1108062) + O2 (MNXM735438) = 2 cyclic-2,3-O-oxalyl-L-threonate (MNXM11222) + 2 H(+) (MNXM1)
Mass and charge balanced.
Compounds:
- L-dehydroascorbic acid (MNXM1108062; chebi:27956), C6H6O6, charge 0, SMILES O=C1O[C@H]([C@@H](O)CO)C(=O)C1=O
- O2 (MNXM735438; chebi:15379), O2, charge 0, SMILES O=O
- cyclic-2,3-O-oxalyl-L-threonate (MNXM11222; metacycM:CPD-13914), C6H5O7, charge -1, SMILES O=C1OC(CO)C(C(=O)[O-])OC1=O
- H(+) (MNXM1; mnx:PROTON), H, charge 1, SMILES [H+]

The same reaction in each source database:
- ModelSEED rxn42905: O2 + 2 Dehydroascorbate = 2 H+ + 2 2,3-cyclic oxalyl theronolactone
